Ligand: Prednisolone
Organism: Homo sapiens

Receptors in cell-cell communication lists:
- AR (Androgen receptor): listed by MetaLinksDB; metabolite binding; score 359
- ESR1 (Estrogen receptor): listed by MetaLinksDB; metabolite binding; score 306
- ESR2 (Estrogen receptor beta): listed by MetaLinksDB; metabolite binding; score 306
- ESRRA (Steroid hormone receptor ERR1): listed by MetaLinksDB; metabolite binding; score 384
- ESRRB (Steroid hormone receptor ERR2): listed by MetaLinksDB; metabolite binding; score 306
- ESRRG (Estrogen-related receptor gamma): listed by MetaLinksDB; metabolite binding; score 306
- NR0B1 (Nuclear receptor subfamily 0 group B member 1): listed by MetaLinksDB; metabolite binding; score 306
- NR0B2 (Nuclear receptor subfamily 0 group B member 2): listed by MetaLinksDB; metabolite binding; score 306
- NR1H2 (Oxysterols receptor LXR-beta): listed by MetaLinksDB; metabolite binding; score 306
- NR1H3 (Oxysterols receptor LXR-alpha): listed by MetaLinksDB; metabolite binding; score 357
- NR1H4 (Bile acid receptor): listed by MetaLinksDB; metabolite binding; score 306
- NR1I2 (Nuclear receptor subfamily 1 group I member 2): listed by MetaLinksDB; metabolite binding; score 306
- NR1I3 (Nuclear receptor subfamily 1 group I member 3): listed by MetaLinksDB; metabolite binding; score 306
- NR2C1 (Nuclear receptor subfamily 2 group C member 1): listed by MetaLinksDB; metabolite binding; score 371
- NR2C2 (Nuclear receptor subfamily 2 group C member 2): listed by MetaLinksDB; metabolite binding; score 371
- NR2E1 (Nuclear receptor subfamily 2 group E member 1): listed by MetaLinksDB; metabolite binding; score 306
- NR2F1 (COUP transcription factor 1): listed by MetaLinksDB; metabolite binding; score 306
- NR2F2 (COUP transcription factor 2): listed by MetaLinksDB; metabolite binding; score 306
- NR2F6 (Nuclear receptor subfamily 2 group F member 6): listed by MetaLinksDB; metabolite binding; score 306
- NR3C1 (Glucocorticoid receptor): listed by MetaLinksDB; metabolite binding; score 997; metabolite activation
- NR3C2 (Mineralocorticoid receptor): listed by MetaLinksDB; metabolite binding; score 985; metabolite activation
- NR6A1 (Nuclear receptor subfamily 6 group A member 1): listed by MetaLinksDB; metabolite binding; score 306
- PGR (Progesterone receptor): listed by MetaLinksDB; metabolite binding; score 361
- PPARD (Peroxisome proliferator-activated receptor delta): listed by MetaLinksDB; metabolite binding; score 306
- PPARG (Peroxisome proliferator-activated receptor gamma): listed by MetaLinksDB; metabolite binding; score 306
- RARA (Retinoic acid receptor alpha): listed by MetaLinksDB; metabolite binding; score 359
- RARB (Retinoic acid receptor beta): listed by MetaLinksDB; metabolite binding; score 306
- RARG (Retinoic acid receptor gamma): listed by MetaLinksDB; metabolite binding; score 306
- RXRA (Retinoic acid receptor RXR-alpha): listed by MetaLinksDB; metabolite binding; score 371
- RXRB (Retinoic acid receptor RXR-beta): listed by MetaLinksDB; metabolite binding; score 306
- RXRG (Retinoic acid receptor RXR-gamma): listed by MetaLinksDB; metabolite binding; score 306
- THRA (Thyroid hormone receptor alpha): listed by MetaLinksDB; metabolite binding; score 306
- THRB (Thyroid hormone receptor beta): listed by MetaLinksDB; metabolite binding; score 306
- VDR (Vitamin D3 receptor): listed by MetaLinksDB; metabolite binding; score 373